Organism: Mus musculus
Source: PhosphoSitePlus regulatory sites

Modified sites with a known effect (1):
- S537 phosphorylation: DNSMSVPsPTSAMKT | function: enzymatic activity, induced | note: in vitro and in vivo | PMID 18084034

Protein: Papola (poly (A) polymerase alpha)
Protein type: EC 2.7.7.19; RNA processing; RNA splicing; Transferase
UniProt: Q61183
